Relations of Homo sapiens SLC12A5 in Comparative Toxicogenomics Database, through Pathway Commons
Gene-to-gene relations here were derived automatically, often by joining two papers through a shared chemical. They need not mean that one gene acts on the other.

SLC12A5 has its expression controlled by APOE [PMID 36796608]; TGFB1 [PMID 30165855].
SLC12A5 is affected by 17beta-estradiol [PMID 30165855]; N-ethylmaleimide [PMID 20086212]; Resveratrol [PMID 23557933]; arsenite(3-) [PMID 23974009]; benzo[a]pyrene [PMID 27901495]; bisphenol A [PMID 23440186, 25181051, 30816183, 32156529, 34947998]; butanal [PMID 26079696]; cobalt dichloride [PMID 17553155]; furosemide [PMID 20086212]; gold molecular entity [PMID 34973136]; ivermectin [PMID 32959892]; lead(0) [PMID 28903495]; silicon dioxide [PMID 25895662]; sodium arsenite [PMID 28589171]; staurosporine [PMID 20086212].
SLC12A5 is in a complex with MECP2.